TGFBR1
Mus musculus, iPTMnet

Note: the organism is that of the substrates

Substrates (phosphorylation sites) (2):
- Eng (endoglin): S641 (UniProt); S644 (UniProt); PMID 20042635
- Smad3 (SMAD family member 3): S422 (UniProt); S423 (UniProt); S425 (UniProt); PMID 9380693
